Reaction: CO2 + (1S,2R)-1-C-(indol-3-yl)glycerol 3-phosphate = 1-(2-carboxyphenylamino)-1-deoxy-D-ribulose 5-phosphate
Not balanced or not checked.

The same reaction in each source database:
- ModelSEED: 1-(2-carboxyphenylamino)-1-deoxyribulose 5-phosphate = CO2 + Indoleglycerol phosphate

Names: IGPSYN-RXN; reac_439

Source identifiers: ModelSEED rxn30707
MetaNetX MNXR179362
